Top2b: innate immunity interactions
Curated in InnateDB. Organism: Mus musculus.

Complex of 9 interactors (physical association). pull down, B cell, B-lymphoma cell line, PMID 21186367
Tet2 interacts with Top2b (physical association). coimmunoprecipitation, dendritic cell, bone marrow, PMID 26287468
Top2b interacts with Aicda (physical association). anti bait coimmunoprecipitation, B cell, spleen, PMID 21186367; anti tag coimmunoprecipitation, B cell, spleen, PMID 21186367